Subunit: SEC24C
Organism: Homo sapiens

Complexes listed under this subunit:
1. SEC24C x3 [PDB; PDB:3eh2]
2. SEC24C, SEC23B [KEGG-MEDICUS]